Proposed scheme for the inhibition of both arms of the mTOR pathway by p-XSC and rapamycin in C4-2 cells
Remarkable inhibition of mTOR signaling by the combination of rapamycin and 1,4-phenylenebis(methylene)selenocyanate in human prostate cancer cells. Nicole D. Facompre, et al. Int J Cancer. ;131(9):2134-2142. PMC3398165, Figure 4

Proposed scheme for the inhibition of both arms of the mTOR pathway by p-XSC and rapamycin in C4-2 cells. Rapamycin inhibits mTORC1 signaling while p-XSC inhibits mTORC2 signaling. p-XSC treatment may offset feedback activation of Akt by rapamycin (represented by broken lines).
